# sortase B
KEGG ortholog K08600
Symbol: srtB
EC: 3.4.22.71

## Functional classification
* KEGG Orthology (KO) > Brite Hierarchies > Protein families: metabolism > Peptidases and inhibitors
* KEGG Orthology (KO) > Brite Hierarchies > Protein families: metabolism > Peptidoglycan biosynthesis and degradation proteins
* Enzymes > 3. Hydrolases > 3.4  Acting on peptide bonds (peptidases) > 3.4.22  Cysteine endopeptidases > 3.4.22.71  sortase B
* Peptidases and inhibitors > Cysteine peptidases > Family C60
* Peptidoglycan biosynthesis and degradation proteins > Peptidoglycan biosynthesis and degradation > Sortase

## Cross-references
* COG: COG4509

## References
* Zong Y et al. The structure of sortase B, a cysteine transpeptidase that tethers surface protein to the Staphylococcus aureus cell wall. Structure 12:105-12 (2004) doi:10.1016/j.str.2003.11.021
